Pathway figure: Rim/Pal signaling pathway in fungi
Paper: Signaling Pathways Regulating Dimorphism in Medically Relevant Fungal Species. Uriel Ramírez-Sotelo, et al. Pathogens. 2025 Apr;14(4). PMC12030348, F5
Candidate Homo sapiens genes, from OCR of the figure and alias matching: SERPINE1, VPS4A, CHMP4A, CHMP4B, TTR, HIRA, UBQLN3, GFM1

Caption: Schematic representation of the Rim/Pal signaling pathway in fungi. This pathway regulates fungal adaptation to environmental pH, playing a key role in dimorphism and virulence. In response to alkaline pH, membrane-associated sensors (Rim21/PalH and Dfg16/PalI) activate a proteolytic cascade, leading to the cleavage and activation of the transcription factor Rim101/PacC. The active form translocates to the nucleus, modulating gene expression to promote filamentation in C. albicans or other adaptive responses in different fungi. In C. neoformans, Rim101 is also linked to the cAMP/PKA pathway, integrating additional environmental signals such as iron availability. ESCRT complexes (I–III) and endosomal components (Snf7, Vps4, Bro1) participate in the processing of Rim101/PacC. Created with Biorender.com
